Relations of Homo sapiens COX7A1 in Comparative Toxicogenomics Database, through Pathway Commons

COX7A1 is affected by 4,4'-sulfonyldiphenol [PMID 25912373]; Lactic Acid [PMID 30851411]; Selenium [PMID 19244175]; benzo[a]pyrene diol epoxide I [PMID 20382639]; cisplatin [PMID 15464296, 27392435]; dexamethasone [PMID 25047013]; doxorubicin [PMID 29803840]; lipopolysaccharide [PMID 31059760]; nickel atom [PMID 25583101]; paracetamol [PMID 31059760]; progesterone [PMID 18070364, 23018184]; triclosan [PMID 30510588]; valproic acid [PMID 29154799]; zidovudine [PMID 7807166].